Regulation and role of the PI3K-AKT-mTORC1 pathway in ribosome biogenesis and translation initiation
Signal Transduction in Ribosome Biogenesis: A Recipe to Avoid Disaster. Manuela Piazzi, et al. Int J Mol Sci. 2019 Jun;20(11):2718. PMC6600399, Figure 2

Diagram of the regulation and role of the PI3K-AKT-mTORC1 pathway in ribosome biogenesis and translation initiation. The diagram presents the diverse points of regulation that the PI3K-AKT-mTORC1 signaling pathway has in ribosome biogenesis and translation initiation under optimal as well as suboptimal (low ATP levels, poor nutrients, limited amino acid) conditions. (A) Activation of AKT through the regulation of PIP3 levels; (B) AKT stimulates the mTORC1 complex, which targets multiple downstream targets; (C) l-leucine activation of mTORC1 at the lysosome. Phosphorylation (P) marked in red represent phosphorylations that favor ribosome biogenesis and translation initiation; phosphorylations in blue represent phosphorylations that are inhibitory to ribosome biogenesis or CAP-dependent translation initiation; ubiquitinations are presented in orange.

Automatic matches of the figure's words to Homo sapiens gene names (unchecked): PTEN, MDM2, TSC2, MAX, MYC, RHEB, DEPTOR, ELF3, LARP1, LARP6, EIF4B, MAF1, PDCD4, POLDIP3, RPS6, EEF2K
